Chassagnole2002_Carbon_Metabolism (BioModels BIOMD0000000051)

Organism: Escherichia coli
Publication: PMID 17590932
Annotated as: KEGG map00030, KEGG map00010, GO:0009401, GO:0006098, GO:0006096

The model reproduces Figures 4,5 and 6 of the publication. The analytical functions for cometabolites Catp, Camp, Cnadph, and Cnadp slightly differ from the equations given in the paper. These changes were made in consultation with Dr. Christophe Chassagnole and are essential for reproducing the figures. The dependency of the rate of change of extracellular glucose concentration on the ratio of biomass concentration to specific weight of biomass (Cx*rPTS/Rhox) is taken into account by appropriately adjusting the stoichiometries of the species involved in the phosphotransferase system (rPTS). The rmax values for the various reactions are obtained from experiments and are not provided in the paper. However, these were personally communicated to the JWS repository. The model has been successfully tested on MathSBML.
SBML level 2 code generated for the JWS Online project by Jacky Snoep using PySCeS
Run this model online at http://jjj.biochem.sun.ac.za
To cite JWS Online please refer to: Olivier, B.G. and Snoep, J.L. (2004) Web-based modelling using JWS Online , Bioinformatics, 20:2143-2144

Compartments: extracellular (size 1) GO:0005576; cytosol (size 1) GO:0005829

Species
- Phosphoenol pyruvate: symbol cpep; in cytosol; initial 2.67; CHEBI:18021; KEGG C00074
- Extracellular Glucose: symbol cglcex; in extracellular; initial 2; CHEBI:4167; KEGG C00031; CHEBI:17234; KEGG C00293
- Glucose-6-Phosphate: symbol cg6p; in cytosol; initial 3.48; CHEBI:17665; KEGG C00668
- Pyruvate: symbol cpyr; in cytosol; initial 2.67; CHEBI:15361; KEGG C00022
- Fructose-6-Phosphate: symbol cf6p; in cytosol; initial 0.6; KEGG C05345; CHEBI:16084; KEGG C00085; CHEBI:15946
- Glucose-1-Phosphate: symbol cg1p; in cytosol; initial 0.653; CHEBI:16077; KEGG C00103
- 6-Phosphogluconate: symbol cpg; in cytosol; initial 0.808; CHEBI:16863; KEGG C00345
- Fructose-1,6-bisphosphate: symbol cfdp; in cytosol; initial 0.272; CHEBI:16905; KEGG C00354
- sedoheptulose-7-phosphate: symbol csed7p; in cytosol; initial 0.276; CHEBI:15721; KEGG C00281
- Glyceraldehyde-3-Phosphate: symbol cgap; in cytosol; initial 0.218; CHEBI:17138; KEGG C00661
- Erythrose-4-phosphate: symbol ce4p; in cytosol; initial 0.098; CHEBI:48153; KEGG C00279
- Xylulose-5-phosphate: symbol cxyl5p; in cytosol; initial 0.138; CHEBI:16332; KEGG C00231
- Ribose-5-phosphate: symbol crib5p; in cytosol; initial 0.398; CHEBI:17797; KEGG C00117
- Dihydroxyacetonephosphate: symbol cdhap; in cytosol; initial 0.167; CHEBI:16108; KEGG C00111
- 1,3-diphosphosphoglycerate: symbol cpgp; in cytosol; initial 0.008; CHEBI:16001; KEGG C00236
- 3-Phosphoglycerate: symbol cpg3; in cytosol; initial 2.13; CHEBI:17794; KEGG C00197
- 2-Phosphoglycerate: symbol cpg2; in cytosol; initial 0.399; CHEBI:17835; KEGG C00631
- Ribulose-5-phosphate: symbol cribu5p; in cytosol; initial 0.111; CHEBI:17363; KEGG C00199

Reactions
1. Phosphotransferase system: Extracellular Glucose + 65 Phosphoenol pyruvate <=> 65 Glucose-6-Phosphate + 65 Pyruvate
   rate = extracellular * rmaxPTS * cglcex * cpep / cpyr / ((KPTSa1 + KPTSa2 * cpep / cpyr + KPTSa3 * cglcex + cglcex * cpep / cpyr) * (1 + cg6p^nPTSg6p / KPTSg6p))
   with rmaxPTS = 7829.78 mM per second, KPTSa1 = 3082.3 milli Molar, KPTSa2 = 0.01 milli Molar, KPTSa3 = 245.3, nPTSg6p = 3.66, KPTSg6p = 2.15 milli Molar
   KEGG eco02060
2. Glucose-6-phosphate isomerase: Glucose-6-Phosphate <=> Fructose-6-Phosphate
   modifier: 6-Phosphogluconate (lowers the rate)
   rate = cytosol * rmaxPGI * (cg6p - cf6p / KPGIeq) / (KPGIg6p * (1 + cf6p / (KPGIf6p * (1 + cpg / KPGIf6ppginh)) + cpg / KPGIg6ppginh) + cg6p)
   with rmaxPGI = 650.988 mM per second, KPGIeq = 0.1725, KPGIg6p = 2.9 milli Molar, KPGIf6p = 0.266 milli Molar, KPGIf6ppginh = 0.2 milli Molar, KPGIg6ppginh = 0.2 milli Molar
   Reactome REACT_1255, KEGG R00771, EC 5.3.1.9, GO:0004347
3. Phosphoglucomutase: Glucose-6-Phosphate <=> Glucose-1-Phosphate
   rate = cytosol * rmaxPGM * (cg6p - cg1p / KPGMeq) / (KPGMg6p * (1 + cg1p / KPGMg1p) + cg6p)
   with rmaxPGM = 0.839824 mM per second, KPGMeq = 0.196, KPGMg6p = 1.038 milli Molar, KPGMg1p = 0.0136 milli Molar
   Reactome REACT_605, KEGG R00959, EC 5.4.2.2
4. Glucose-6-phosphate dehydrogenase: Glucose-6-Phosphate <=> 6-Phosphogluconate
   rate = cytosol * rmaxG6PDH * cg6p * cnadp / ((cg6p + KG6PDHg6p) * (1 + cnadph / KG6PDHnadphg6pinh) * (KG6PDHnadp * (1 + cnadph / KG6PDHnadphnadpinh) + cnadp))
   with rmaxG6PDH = 1.3802 mM per second, KG6PDHg6p = 14.4 milli Molar, KG6PDHnadphg6pinh = 6.43 milli Molar, KG6PDHnadp = 0.0246 milli Molar, KG6PDHnadphnadpinh = 0.01 milli Molar
   KEGG R00835, KEGG R02035, EC 1.1.1.49, EC 3.1.1.31
5. Phosphofructokinase: Fructose-6-Phosphate <=> Fructose-1,6-bisphosphate
   modifier: Phosphoenol pyruvate (lowers the rate)
   rate = cytosol * rmaxPFK * catp * cf6p / ((catp + KPFKatps * (1 + cadp / KPFKadpc)) * (cf6p + KPFKf6ps * (1 + cpep / KPFKpep + cadp / KPFKadpb + camp / KPFKampb) / (1 + cadp / KPFKadpa + camp / KPFKampa)) * (1 + LPFK / (1 + cf6p * (1 + cadp / KPFKadpa + camp / KPFKampa) / (KPFKf6ps * (1 + cpep / KPFKpep + cadp / KPFKadpb + camp / KPFKampb)))^nPFK))
   with rmaxPFK = 1840.58 mM per second, KPFKatps = 0.123 milli Molar, KPFKadpc = 4.14 milli Molar, KPFKf6ps = 0.325 milli Molar, KPFKpep = 3.26 milli Molar, KPFKadpb = 3.89 milli Molar, KPFKampb = 3.2 milli Molar, KPFKadpa = 128 milli Molar, KPFKampa = 19.1 milli Molar, LPFK = 5.62907e+06, nPFK = 11.1
   Reactome REACT_736, KEGG R00756, EC 2.7.1.11
6. Transaldolase: Glyceraldehyde-3-Phosphate + sedoheptulose-7-phosphate <=> Fructose-6-Phosphate + Erythrose-4-phosphate
   rate = cytosol * rmaxTA * (cgap * csed7p - ce4p * cf6p / KTAeq)
   with rmaxTA = 10.8716 per mM per second, KTAeq = 1.05
   Reactome REACT_1272, KEGG R01827, EC 2.2.1.2
7. Transketolase a: Ribose-5-phosphate + Xylulose-5-phosphate <=> Glyceraldehyde-3-Phosphate + sedoheptulose-7-phosphate
   rate = cytosol * rmaxTKa * (crib5p * cxyl5p - csed7p * cgap / KTKaeq)
   with rmaxTKa = 9.47338 per mM per second, KTKaeq = 1.2
   Reactome REACT_162, KEGG R01641, EC 2.2.1.1
8. Transketolase b: Erythrose-4-phosphate + Xylulose-5-phosphate <=> Glyceraldehyde-3-Phosphate + Fructose-6-Phosphate
   rate = cytosol * rmaxTKb * (cxyl5p * ce4p - cf6p * cgap / KTKbeq)
   with rmaxTKb = 86.5586 per mM per second, KTKbeq = 10
   Reactome REACT_1811, KEGG R01067, EC 2.2.1.1
9. Mureine synthesis: 2 Fructose-6-Phosphate => (nothing)
   rate = cytosol * rmaxMurSynth
   with rmaxMurSynth = 0.00043711 mM per second
   GO:0006002
10. Aldolase: Fructose-1,6-bisphosphate <=> Dihydroxyacetonephosphate + Glyceraldehyde-3-Phosphate
   rate = cytosol * rmaxALDO * (cfdp - cgap * cdhap / kALDOeq) / (kALDOfdp + cfdp + kALDOgap * cdhap / (kALDOeq * VALDOblf) + kALDOdhap * cgap / (kALDOeq * VALDOblf) + cfdp * cgap / kALDOgapinh + cgap * cdhap / (VALDOblf * kALDOeq))
   with rmaxALDO = 17.4146 mM per second, kALDOeq = 0.144 milli Molar, kALDOfdp = 1.75 milli Molar, kALDOgap = 0.088 milli Molar, VALDOblf = 2, kALDOdhap = 0.088 milli Molar, kALDOgapinh = 0.6 milli Molar
   Reactome REACT_1602, KEGG R01070, EC 4.1.2.13
11. Glyceraldehyde-3-phosphate dehydrogenase: Glyceraldehyde-3-Phosphate <=> 1,3-diphosphosphoglycerate
   rate = cytosol * rmaxGAPDH * (cgap * cnad - cpgp * cnadh / KGAPDHeq) / ((KGAPDHgap * (1 + cpgp / KGAPDHpgp) + cgap) * (KGAPDHnad * (1 + cnadh / KGAPDHnadh) + cnad))
   with rmaxGAPDH = 921.594 mM per second, KGAPDHeq = 0.63, KGAPDHgap = 0.683 milli Molar, KGAPDHpgp = 1.04e-05 milli Molar, KGAPDHnad = 0.252 milli Molar, KGAPDHnadh = 1.09 milli Molar
   Reactome REACT_1847, KEGG R01061, EC 1.2.1.12
12. Triosephosphate isomerase: Dihydroxyacetonephosphate <=> Glyceraldehyde-3-Phosphate
   rate = cytosol * rmaxTIS * (cdhap - cgap / kTISeq) / (kTISdhap * (1 + cgap / kTISgap) + cdhap)
   with rmaxTIS = 68.6747 mM per second, kTISeq = 1.39, kTISdhap = 2.8 milli Molar, kTISgap = 0.3 milli Molar
   Reactome REACT_469, KEGG R01015, EC 5.3.1.1
13. Tryptophan synthesis: (nothing) => Pyruvate + Glyceraldehyde-3-Phosphate
   rate = cytosol * rmaxTrpSynth
   with rmaxTrpSynth = 0.001037 mM per second
   GO:0000162
14. Glycerol-3-phosphate dehydrogenase: Dihydroxyacetonephosphate => (nothing)
   rate = cytosol * rmaxG3PDH * cdhap / (KG3PDHdhap + cdhap)
   with rmaxG3PDH = 0.0116204 mM per second, KG3PDHdhap = 1 milli Molar
   Reactome REACT_16938, KEGG R00842, EC 1.1.1.8
15. Phosphoglycerate kinase: 1,3-diphosphosphoglycerate <=> 3-Phosphoglycerate
   rate = cytosol * rmaxPGK * (cadp * cpgp - catp * cpg3 / KPGKeq) / ((KPGKadp * (1 + catp / KPGKatp) + cadp) * (KPGKpgp * (1 + cpg3 / KPGKpg3) + cpgp))
   with rmaxPGK = 3021.77 mM per second, KPGKeq = 1934.4, KPGKadp = 0.185 milli Molar, KPGKatp = 0.653 milli Molar, KPGKpgp = 0.0468 milli Molar, KPGKpg3 = 0.473 milli Molar
   Reactome REACT_1186, KEGG R01512, EC 2.7.2.3
16. Serine synthesis: 3-Phosphoglycerate => (nothing)
   rate = cytosol * rmaxSerSynth * cpg3 / (KSerSynthpg3 + cpg3)
   with rmaxSerSynth = 0.0257121 mM per second, KSerSynthpg3 = 1 milli Molar
   GO:0009070
17. Phosphoglycerate mutase: 3-Phosphoglycerate <=> 2-Phosphoglycerate
   rate = cytosol * rmaxPGluMu * (cpg3 - cpg2 / KPGluMueq) / (KPGluMupg3 * (1 + cpg2 / KPGluMupg2) + cpg3)
   with rmaxPGluMu = 89.0497 mM per second, KPGluMueq = 0.188, KPGluMupg3 = 0.2 milli Molar, KPGluMupg2 = 0.369 milli Molar
   Reactome REACT_576, KEGG R01518, EC 5.4.2.1
18. Enolase: 2-Phosphoglycerate <=> Phosphoenol pyruvate
   rate = cytosol * rmaxENO * (cpg2 - cpep / KENOeq) / (KENOpg2 * (1 + cpep / KENOpep) + cpg2)
   with rmaxENO = 330.448 mM per second, KENOeq = 6.73 milli Molar, KENOpg2 = 0.1 milli Molar, KENOpep = 0.135 milli Molar
   Reactome REACT_1400, KEGG R00658, EC 4.2.1.11
19. Pyruvate kinase: Phosphoenol pyruvate <=> Pyruvate
   modifier: Fructose-1,6-bisphosphate (raises the rate)
   rate = cytosol * rmaxPK * cpep * (cpep / KPKpep + 1)^(nPK - 1) * cadp / (KPKpep * (LPK * ((1 + catp / KPKatp) / (cfdp / KPKfdp + camp / KPKamp + 1))^nPK + (cpep / KPKpep + 1)^nPK) * (cadp + KPKadp))
   with rmaxPK = 0.0611315 mM per second, KPKpep = 0.31 milli Molar, nPK = 4, LPK = 1000, KPKatp = 22.5 milli Molar, KPKfdp = 0.19 milli Molar, KPKamp = 0.2 milli Molar, KPKadp = 0.26 milli Molar
   Reactome REACT_1524, KEGG R00200, EC 2.7.1.40
20. PEP carboxylase: Phosphoenol pyruvate => (nothing)
   modifier: Fructose-1,6-bisphosphate (raises the rate)
   rate = cytosol * rmaxpepCxylase * cpep * (1 + (cfdp / KpepCxylasefdp)^npepCxylasefdp) / (KpepCxylasepep + cpep)
   with rmaxpepCxylase = 0.107021 mM per second, KpepCxylasefdp = 0.7 milli Molar, npepCxylasefdp = 4.21, KpepCxylasepep = 4.07 milli Molar
   KEGG R00345, EC 4.1.1.31
21. Synthesis 1: Phosphoenol pyruvate => (nothing)
   rate = cytosol * rmaxSynth1 * cpep / (KSynth1pep + cpep)
   with rmaxSynth1 = 0.019539 mM per second, KSynth1pep = 1 milli Molar
   GO:0009423
22. Synthesis 2: Pyruvate => (nothing)
   rate = cytosol * rmaxSynth2 * cpyr / (KSynth2pyr + cpyr)
   with rmaxSynth2 = 0.0736186 mM per second, KSynth2pyr = 1 milli Molar
   GO:0006523, GO:0009097, GO:0019877
23. DAHP synthesis: Erythrose-4-phosphate + Phosphoenol pyruvate => (nothing)
   rate = cytosol * rmaxDAHPS * ce4p^nDAHPSe4p * cpep^nDAHPSpep / ((KDAHPSe4p + ce4p^nDAHPSe4p) * (KDAHPSpep + cpep^nDAHPSpep))
   with rmaxDAHPS = 0.107953 mM per second, nDAHPSe4p = 2.6, nDAHPSpep = 2.2, KDAHPSe4p = 0.035 milli Molar, KDAHPSpep = 0.0053 milli Molar
   KEGG R01826, EC 2.5.1.54
24. Pyruvate dehydrogenase: Pyruvate => (nothing)
   rate = cytosol * rmaxPDH * cpyr^nPDH / (KPDHpyr + cpyr^nPDH)
   with rmaxPDH = 6.05953 mM per second, nPDH = 3.68, KPDHpyr = 1159 milli Molar
   EC 1.2.1.51, KEGG R00209, KEGG rn00620
25. Methionine synthesis: (nothing) => Pyruvate
   rate = cytosol * rmaxMetSynth
   with rmaxMetSynth = 0.0022627 mM per second
   GO:0042866
26. 6-Phosphogluconate dehydrogenase: 6-Phosphogluconate <=> Ribulose-5-phosphate
   rate = cytosol * rmaxPGDH * cpg * cnadp / ((cpg + KPGDHpg) * (cnadp + KPGDHnadp * (1 + cnadph / KPGDHnadphinh) * (1 + catp / KPGDHatpinh)))
   with rmaxPGDH = 16.2324 mM per second, KPGDHpg = 37.5 milli Molar, KPGDHnadp = 0.0506 milli Molar, KPGDHnadphinh = 0.0138 milli Molar, KPGDHatpinh = 208 milli Molar
   EC 1.1.1.44, KEGG R01528, Reactome REACT_611
27. Ribose-phosphate isomerase: Ribulose-5-phosphate <=> Ribose-5-phosphate
   rate = cytosol * rmaxR5PI * (cribu5p - crib5p / KR5PIeq)
   with rmaxR5PI = 4.83841 second inverse, KR5PIeq = 4
   EC 5.3.1.6, KEGG R01056, Reactome REACT_6907
28. Ribulose-phosphate epimerase: Ribulose-5-phosphate <=> Xylulose-5-phosphate
   rate = cytosol * rmaxRu5P * (cribu5p - cxyl5p / KRu5Peq)
   with rmaxRu5P = 6.73903 second inverse, KRu5Peq = 1.4
   KEGG R01529, EC 5.1.3.1, Reactome REACT_1522
29. Ribose phosphate pyrophosphokinase: Ribose-5-phosphate => (nothing)
   rate = cytosol * rmaxRPPK * crib5p / (KRPPKrib5p + crib5p)
   with rmaxRPPK = 0.0129005 mM per second, KRPPKrib5p = 0.1 milli Molar
   KEGG R01049, EC 2.7.6.1, Reactome REACT_2023
30. Glucose-1-phosphate adenyltransferase: Glucose-1-Phosphate => (nothing)
   modifier: Fructose-1,6-bisphosphate (raises the rate)
   rate = cytosol * rmaxG1PAT * cg1p * catp * (1 + (cfdp / KG1PATfdp)^nG1PATfdp) / ((KG1PATatp + catp) * (KG1PATg1p + cg1p))
   with rmaxG1PAT = 0.00752546 mM per second, KG1PATfdp = 0.119 milli Molar, nG1PATfdp = 1.2 milli Molar, KG1PATatp = 4.42 milli Molar, KG1PATg1p = 3.2 milli Molar
   KEGG R00948, EC 2.7.7.27
31. G6P degradation: Glucose-6-Phosphate => (nothing)
   rate = cytosol * mu * cg6p
   with mu = 2.78e-05 second inverse
   GO:0044275
32. F6P degradation: Fructose-6-Phosphate => (nothing)
   rate = cytosol * mu * cf6p
   with mu = 2.78e-05 second inverse
   GO:0044275
33. FDP degradation: Fructose-1,6-bisphosphate => (nothing)
   rate = cytosol * mu * cfdp
   with mu = 2.78e-05 second inverse
   GO:0044275
34. GAP degradation: Glyceraldehyde-3-Phosphate => (nothing)
   rate = cytosol * mu * cgap
   with mu = 2.78e-05 second inverse
   GO:0019683
35. DHAP degradation: Dihydroxyacetonephosphate => (nothing)
   rate = cytosol * mu * cdhap
   with mu = 2.78e-05 second inverse
   GO:0044275
36. PGP degradation: 1,3-diphosphosphoglycerate => (nothing)
   rate = cytosol * mu * cpgp
   with mu = 2.78e-05 second inverse
   GO:0044275
37. PG3 degradation: 3-Phosphoglycerate => (nothing)
   rate = cytosol * mu * cpg3
   with mu = 2.78e-05 second inverse
   GO:0044275
38. PG2 degradation: 2-Phosphoglycerate => (nothing)
   rate = cytosol * mu * cpg2
   with mu = 2.78e-05 second inverse
   GO:0044275
39. PEP degradation: Phosphoenol pyruvate => (nothing)
   rate = cytosol * mu * cpep
   with mu = 2.78e-05 second inverse
   GO:0046395
40. Ribu5P dilution: Ribulose-5-phosphate => (nothing)
   rate = cytosol * mu * cribu5p
   with mu = 2.78e-05 second inverse
41. Rib5P dilution: Ribose-5-phosphate => (nothing)
   rate = cytosol * mu * crib5p
   with mu = 2.78e-05 second inverse
42. XYL5P dilution: Xylulose-5-phosphate => (nothing)
   rate = cytosol * mu * cxyl5p
   with mu = 2.78e-05 second inverse
43. SED7P dilution: sedoheptulose-7-phosphate => (nothing)
   rate = cytosol * mu * csed7p
   with mu = 2.78e-05 second inverse
44. Pyruvate dilution: Pyruvate => (nothing)
   rate = cytosol * mu * cpyr
   with mu = 2.78e-05 second inverse
45. PG dilution: 6-Phosphogluconate => (nothing)
   rate = cytosol * mu * cpg
   with mu = 2.78e-05 second inverse
46. E4P dilution: Erythrose-4-phosphate => (nothing)
   rate = cytosol * mu * ce4p
   with mu = 2.78e-05 second inverse
47. GLP dilution: Glucose-1-Phosphate => (nothing)
   rate = cytosol * mu * cg1p
   with mu = 2.78e-05 second inverse
48. Extracellular glucose kinetics: (nothing) => Extracellular Glucose
   rate = extracellular * Dil * (cfeed - cglcex)
   with Dil = 2.78e-05 second inverse, cfeed = 110.96 milli Molar

Rules and equations
- catp = 4.27 - 4.163 * time / (0.657 + 1.43 * time + 0.0364 * time^2)
- cadp = 0.582 + 1.73 * 2.731^((-0.15) * time) * (0.12 * time + 0.000214 * time^3)
- camp = 0.123 + 7.25 * time / (7.25 + 1.47 * time + 0.17 * time^2) + 1.073 / (1.29 + 8.05 * time)
- cnadph = 0.062 + 0.332 * 2.718^((-0.464) * time) * (0.0166 * time^1.58 + 0.000166 * time^4.73 + 0.1312 * 10^(-9) * time^7.89 + 0.1362 * 10^(-12) * time^11 + 0.1233 * 10^(-15) * time^14.2)
- cnadp = 0.159 - 0.00554 * time / (2.8 - 0.271 * time + 0.01 * time^2) + 0.182 / (4.82 + 0.526 * time)
- cnadh = 0.0934 + 0.00111 * 2.371^((-0.123) * time) * (0.844 * time + 0.104 * time^3)
- cnad = 1.314 + 1.314 * 2.73^((-0.0435) * time - 0.342) - (time + 7.871) * 2.73^((-0.0218) * time - 0.171) / (8.481 + time)